Enzyme: NPR1
Organism: Saccharomyces cerevisiae
Source: iPTMnet
Note: the organism is that of the substrates

Substrates (phosphorylation sites) (4):
- NPR1 (serine/threonine protein kinase NPR1): S257 (PhosphoGRID); S357 (PhosphoGRID); S47 (PhosphoGRID); S257 (UniProt); S357 (UniProt); S47 (UniProt); PMID 17330950, 20702584, 18407956, 18980262, 19779198, 20489023, 21177495
- RPL17A (60S ribosomal protein uL22 RPL17A): S65 (PhosphoGRID); PMID 15665377, 17287358, 19780626, 20702584, 21126336
- RPL24A (60S ribosomal protein eL24 RPL24A): S26 (PhosphoGRID); PMID 17287358, 19780626
- RPS24B (40S ribosomal protein eS24 RPS24B): S14 (PhosphoGRID); PMID 17563356, 18407956, 19779198, 19780626, 19795423, 19823750
